Left side:
- L-cysteine [L-cysteine zwitterion] (outside): CHEBI:35235; formula C3H7NO2S, charge 0; SMILES [NH3+][C@@H](CS)C(=O)[O-]
- chloride (outside): CHEBI:17996; formula Cl, charge -1; SMILES [Cl-]
- 2 x Na(+) [sodium(1+)] (outside): CHEBI:29101; formula Na, charge 1; SMILES [Na+]
Right side:
- L-cysteine [L-cysteine zwitterion] (inside): CHEBI:35235; formula C3H7NO2S, charge 0; SMILES [NH3+][C@@H](CS)C(=O)[O-]
- chloride (inside): CHEBI:17996; formula Cl, charge -1; SMILES [Cl-]
- 2 x Na(+) [sodium(1+)] (inside): CHEBI:29101; formula Na, charge 1; SMILES [Na+]
Reaction SMILES (left to right): [NH3+][C@@H](CS)C(=O)[O-].[Cl-].[Na+].[Na+]>>[NH3+][C@@H](CS)C(=O)[O-].[Cl-].[Na+].[Na+]
Status: approved, transport across a membrane, chemically balanced.

Enzymes curated in Swiss-Prot (2 proteins, 2 organisms):
- Homo sapiens (Human): SLC6A14, Sodium- and chloride-dependent neutral and basic amino acid transporter B(0+) (Q9UN76; experimental; PMID:10446133)
- Mus musculus (Mouse): Slc6a14, Sodium- and chloride-dependent neutral and basic amino acid transporter B(0+) (Q9JMA9; by similarity)

Literature: PMID:10446133

These participants make up RHEA:71319: L-cysteine(out) + chloride(out) + 2 Na(+)(out) = L-cysteine(in) + chloride(in) + 2 Na(+)(in)
